Curated chemical-gene interactions, Comparative Toxicogenomics Database
Organism: Xenopus laevis

Interactions in context:
- the compound inhibits the reaction [[6-fluorotestosterone co-treated with Norgestrel] binds to and results in increased activity of AR.L protein] (PMID 33049310)
- the compound binds to and results in increased activity of ESR1.L protein (PMID 33049310)
- the compound binds to and results in increased activity of ESR2.L protein (PMID 33049310)

Compound: atraric acid (MeSH C480398)
